Fbln7 (MGI:MGI:1917620)
GO-CAM causal activity model. Organism: Mus musculus.

Annotated activities:
- Fbln7 has heparan sulfate proteoglycan binding [direct assay: PMID 29730503]
- Fbln7 has heparin binding [direct assay: PMID 29730503]
Other statements:
- Fbln7 (located in extracellular matrix) [direct assay: PMID 29730503]
- Fbln7 (located in extracellular region) [direct assay: PMID 29730503]